CXCR2P1 (Homo sapiens): relations recorded in Comparative Toxicogenomics Database

CXCR2P1 is affected by triclosan [PMID 30510588]; valproic acid [PMID 29154799].